Peptidoglycan biosynthesis in Shewanella sp. (strain MR-7)

Class: Cell wall biogenesis

Member: D-alanine--D-alanine ligase, gene ddl (Shewmr7_2205), UniProt Q0HUL2, EC 6.3.2.4
  2 D-alanine + ATP = D-alanyl-D-alanine + ADP + phosphate + H(+) [RHEA:11224]
  Cofactors: Mg(2+), Mn(2+)
  Location: Cytoplasm
  Evidence for the pathway: by sequence model
Member: Phospho-N-acetylmuramoyl-pentapeptide-transferase, gene mraY (Shewmr7_0383), UniProt Q0HZR9, EC 2.7.8.13
  UDP-N-acetyl-alpha-D-muramoyl-L-alanyl-gamma-D-glutamyl-meso-2,6-diaminopimeloyl-D-alanyl-D-alanine + di-trans,octa-cis-undecaprenyl phosphate = di-trans,octa-cis-undecaprenyl diphospho-N-acetyl-alpha-D-muramoyl-L-alanyl-D-glutamyl-meso-2,6-diaminopimeloyl-D-alanyl-D-alanine + UMP [RHEA:28386]
  Cofactors: Mg(2+)
  Location: Cell inner membrane; Multi-pass membrane protein
  Evidence for the pathway: by sequence model
Member: UDP-N-acetylglucosamine 1-carboxyvinyltransferase, gene murA (Shewmr7_3337), UniProt Q0HRD6, EC 2.5.1.7
  phosphoenolpyruvate + UDP-N-acetyl-alpha-D-glucosamine = UDP-N-acetyl-3-O-(1-carboxyvinyl)-alpha-D-glucosamine + phosphate [RHEA:18681]
  Location: Cytoplasm
  Evidence for the pathway: by sequence model
Member: UDP-N-acetylenolpyruvoylglucosamine reductase, gene murB (Shewmr7_0176), UniProt Q0I0C3, EC 1.3.1.98
  UDP-N-acetyl-alpha-D-muramate + NADP(+) = UDP-N-acetyl-3-O-(1-carboxyvinyl)-alpha-D-glucosamine + NADPH + H(+) [RHEA:12248]
  Cofactors: FAD
  Location: Cytoplasm
  Evidence for the pathway: by sequence model
Member: UDP-N-acetylmuramate--L-alanine ligase, gene murC (Shewmr7_0387), UniProt Q0HZR5, EC 6.3.2.8
  UDP-N-acetyl-alpha-D-muramate + L-alanine + ATP = UDP-N-acetyl-alpha-D-muramoyl-L-alanine + ADP + phosphate + H(+) [RHEA:23372]
  Location: Cytoplasm
  Function: Cell wall formation.
  Evidence for the pathway: by sequence model
Member: UDP-N-acetylglucosamine--N-acetylmuramyl-(pentapeptide) pyrophosphoryl-undecaprenol N-acetylglucosamine transferase, gene murG (Shewmr7_0386), UniProt Q0HZR6, EC 2.4.1.227
  di-trans,octa-cis-undecaprenyl diphospho-N-acetyl-alpha-D-muramoyl-L-alanyl-D-glutamyl-meso-2,6-diaminopimeloyl-D-alanyl-D-alanine + UDP-N-acetyl-alpha-D-glucosamine = di-trans,octa-cis-undecaprenyl diphospho-[N-acetyl-alpha-D-glucosaminyl-(1->4)]-N-acetyl-alpha-D-muramoyl-L-alanyl-D-glutamyl-meso-2,6-diaminopimeloyl-D-alanyl-D-alanine + UDP + H(+) [RHEA:31227]
  Location: Cell inner membrane; Peripheral membrane protein; Cytoplasmic side
  Function: Cell wall formation. Catalyzes the transfer of a GlcNAc subunit on undecaprenyl-pyrophosphoryl-MurNAc-pentapeptide (lipid intermediate I) to form undecaprenyl-pyrophosphoryl-MurNAc-(pentapeptide)GlcNAc (lipid intermediate II).
  Evidence for the pathway: by sequence model
Member: Glutamate racemase, gene murI (Shewmr7_0174), UniProt Q0I0C5, EC 5.1.1.3
  L-glutamate = D-glutamate [RHEA:12813]
  Evidence for the pathway: by sequence model
